# Tropomyosin kinase

Organism: Oryctolagus cuniculus
Source: Phospho.ELM

Substrates and sites (1):
- TPM2 (tropomyosin 2): S283 ELDNALNDITSL; PMID 6325440
